Organism: Arabidopsis thaliana
Source: PlantGSEA

Genes (76):
ABCC2, APK2B, AT1G01490, AT1G11785, AT1G13650, AT1G13880, AT1G19660, AT1G28600, AT1G50670, AT1G63880, AT1G66510, AT1G73600, AT1G75180, AT2G24550, AT2G43320, AT2G44770, AT2G46550, AT3G01210, AT3G13340, AT3G17430, AT3G21390, AT3G43230, AT3G49720, AT3G55240, AT3G62220,
AT4G01960, AT4G03260, AT4G12790, AT4G23860, AT5G06750, AT5G08760, AT5G10920, AT5G19070, AT5G22280, AT5G44580, AT5G47710, AT5G49215, AT5G49530, AT5G53486, AT5G59480, AT5G62130, AT5G66810, ATCOAE, ATSK12, bHLH34, BXL1, CA1, CNGC1, CYSB, DiT1,
EBS1, EDD1, EDL2, eIF6A, emb1381, FLK, FMO, G3Pp1, GR1, HOL2, KAC2, KAT5, MBD02, MED19A, OXS3, PGL1, PGM3, PSY, RHF1A, SEC5A, TRB1, TRB2, UBC22, VIM2, VOZ1,
XGD1

Gene list: LAUBINGER_SE-1_CBP-MUTANT/WT_UP
Up-regulated in se-1 and at least one of the two cbp mutants relative to WT (TableS2 PubmedID:18550839)
Collection: Literature
